Itga7+Itgb1
Organism: Mus musculus

Ligands in cell-cell communication lists:
1. Lama1 (Laminin subunit alpha-1): listed by CellChatDB v2, LIANA mouse consensus; LAMININ signalling; ecm-receptor; KEGG: mmu04512
2. Lama2 (Laminin subunit alpha-2): listed by CellChatDB v2, LIANA mouse consensus; LAMININ signalling; ecm-receptor; KEGG: mmu04512
3. Lama3 (Laminin subunit alpha-3): listed by CellChatDB v2, LIANA mouse consensus; LAMININ signalling; ecm-receptor; KEGG: mmu04512
4. Lama4 (Laminin subunit alpha-4): listed by CellChatDB v2, LIANA mouse consensus; LAMININ signalling; ecm-receptor; KEGG: mmu04512
5. Lama5 (Laminin subunit alpha-5): listed by CellChatDB v2, LIANA mouse consensus; LAMININ signalling; ecm-receptor; KEGG: mmu04512
6. Lamb1 (Laminin subunit beta-1): listed by CellChatDB v2, LIANA mouse consensus; LAMININ signalling; ecm-receptor; KEGG: mmu04512
7. Lamb2 (Laminin subunit beta-2): listed by CellChatDB v2, LIANA mouse consensus; LAMININ signalling; ecm-receptor; KEGG: mmu04512
8. Lamb3 (Laminin subunit beta-3): listed by CellChatDB v2, LIANA mouse consensus; LAMININ signalling; ecm-receptor; KEGG: mmu04512
9. Lamc1 (Laminin subunit gamma-1): listed by CellChatDB v2, LIANA mouse consensus; LAMININ signalling; ecm-receptor; KEGG: mmu04512
10. Lamc2 (Laminin subunit gamma-2): listed by CellChatDB v2, LIANA mouse consensus; LAMININ signalling; ecm-receptor; KEGG: mmu04512
11. Lamc3 (Laminin subunit gamma-3): listed by CellChatDB v2, LIANA mouse consensus; LAMININ signalling; ecm-receptor; KEGG: mmu04512
12. Lam|Lama2: listed by Baccin 2020; ecm ligand; curators' verdict: correct; PMID 16988024